L-kynurenine degradation in Burkholderia pseudomallei (strain 668)

Class: Amino-acid degradation

Sub-pathway: L-alanine and anthranilate from L-kynurenine
Step 1 of 1: Kynureninase, gene kynU (BURPS668_0893), UniProt A3N6H3, EC 3.7.1.3
  L-kynurenine + H2O = anthranilate + L-alanine + H(+) [RHEA:16813]
  3-hydroxy-L-kynurenine + H2O = 3-hydroxyanthranilate + L-alanine + H(+) [RHEA:25143]
  Cofactors: pyridoxal 5'-phosphate
  Function: Catalyzes the cleavage of L-kynurenine (L-Kyn) and L-3-hydroxykynurenine (L-3OHKyn) into anthranilic acid (AA) and 3-hydroxyanthranilic acid (3-OHAA), respectively.
  Evidence for the pathway: by sequence model
